Pathway figure: Extracellular Superoxide Dismutase Is a Growth Regulatory Mediator of Tissue Injury Recovery
Paper: Extracellular Superoxide Dismutase Is a Growth Regulatory Mediator of Tissue Injury Recovery. Juha P Laurila, et al. Mol Ther. 2009 Mar;17(3):448-454. PMC2835086, F5

Caption: Suggested signaling pathway for superoxide dismutase 3 (SOD3). SOD3 transfection activates Ras GTP loading, causing increased phosphorylation of Ras-Erk and PI3K-Akt pathways. The activation of mitogenic signaling cascade could explain partly the improved healing in SOD3 gene therapy experiments. The SOD3-driven Ras activation and Ras-Braf-Mek1-Erk1-derived increased production of SOD3 suggests positive feedback for SOD3 at the level of Ras.
